Curated chemical-gene interactions, Comparative Toxicogenomics Database
Organism: Homo sapiens

The compound results in decreased phosphorylation of protein:
- MAPK1, MAPK3, PTK2, SRC (PMID 31184425)
- NFKBIA, RELA (PMID 28590547)

The compound results in increased cleavage of protein:
- CASP3, PARP1 (PMID 27097871)

The compound results in increased phosphorylation of protein:
- BCL2 (PMID 27097871)

The compound results in increased activity of protein:
- MAPK14 (PMID 27097871)

The compound results in decreased expression of mRNA:
- MCL1 (PMID 28590547)

The compound results in decreased expression of protein:
- MCL1 (PMID 28590547)

Interactions in context:
- SB 203580 inhibits the reaction [the compound results in increased activity of MAPK14 protein] (PMID 27097871)
- the compound inhibits the reaction [RELA protein binds to MCL1 promoter] (PMID 28590547)
- the compound results in decreased expression of and results in decreased activity of MMP2 protein (PMID 31184425)
- U 0126 inhibits the reaction [the compound results in decreased expression of and results in decreased activity of MMP2 protein] (PMID 31184425)

Effects on cell and tissue processes:
- the compound results in increased apoptotic process, in Ovary, Cell Line, Tumor (PMID 28590547)
- MCL1 protein inhibits the reaction [the compound results in increased apoptotic process], in Ovary, Cell Line, Tumor (PMID 28590547)
- the compound results in decreased cell population proliferation, in Ovary, Cell Line, Tumor (PMID 28590547)
- the compound promotes the reaction [U 0126 results in decreased chemotaxis], in Mouth, Cell Line, Tumor (PMID 31184425)
- the compound results in decreased chemotaxis, in Mouth, Cell Line, Tumor (PMID 31184425)
- U 0126 promotes the reaction [the compound results in decreased chemotaxis], in Mouth, Cell Line, Tumor (PMID 31184425)
- the compound results in increased mitochondrial depolarization, in MCF-7 Cells (PMID 27097871)
- the compound results in increased negative regulation of cell growth, in MCF-7 Cells (PMID 27097871)
- the compound results in increased negative regulation of cell population proliferation, in MCF-7 Cells (PMID 27097871)
- Acetylcysteine inhibits the reaction [the compound results in increased positive regulation of apoptotic process], in MCF-7 Cells (PMID 27097871)
- the compound results in increased positive regulation of apoptotic process, in MCF-7 Cells (PMID 27097871)
- Acetylcysteine inhibits the reaction [the compound results in increased positive regulation of reactive oxygen species biosynthetic process], in MCF-7 Cells (PMID 27097871)
- the compound results in increased positive regulation of reactive oxygen species biosynthetic process, in MCF-7 Cells (PMID 27097871)
- the compound affects regulation of mitochondrial membrane potential, in Ovary, Cell Line, Tumor (PMID 28590547)
- the compound results in increased release of cytochrome c from mitochondria, in Ovary, Cell Line, Tumor (PMID 28590547)
- the compound results in decreased S phase, in MCF-7 Cells (PMID 27097871)
- the compound results in decreased wound healing, spreading of cells, in Mouth, Cell Line, Tumor (PMID 31184425)

Compound: Geraniin (MeSH C024603)
